# IPK1, inositol-pentakisphosphate 2-kinase 1 (Arabidopsis thaliana)

Lipid-related gene in the LIPID MAPS Proteome Database (LMP010507). Gene ID 834292. UniProt Q93YN9.

Synonyms: ATIPK1; inositol-pentakisphosphate 2-kinase 1; IPK1; M40H3; MJB21.19; MJB21_19
Alternate names: inositol-pentakisphosphate 2-kinase 1
EC Number: 2.7.1.158
Biophysicochemical Properties: Kinetic parameters: KM=38 uM for Ins(1,3,4,5,6)P5 (in the presence of 0.4 mM ATP) {ECO:0000269 PubMed:16223361}; KM=176 uM for Ins(1,3,4,5,6)P5 (in the presence of 0.4 uM ATP) {ECO:0000269 PubMed:16223361}; Vmax=22 nmol/min/mg enzyme (in the presence of 0.4 mM ATP) {ECO:0000269 PubMed:16223361}; Vmax=1.5 nmol/min/mg enzyme (in the presence of 0.4 uM ATP) {ECO:0000269 PubMed:16223361};
Catalytic Activity: ATP + 1D-myo-inositol 1,3,4,5,6- pentakisphosphate = ADP + 1D-myo-inositol hexakisphosphate. {ECO:0000269 PubMed:16107538, ECO:0000269 PubMed:16223361}.
Function: Phosphorylates Ins(1,3,4,5,6)P5 at position 2 to form Ins(1,2,3,4,5,6)P6 (InsP6 or phytate). Phytate is a regulator of intracellular signaling, a highly abundant animal antinutrient, and a phosphate store in plant seeds. Also phosphorylates Ins(1,3,4,6)P4 and Ins(1,4,5,6)P4 to produce Ins(1,2,3,4,6)P5 and Ins(1,2,4,5,6)P5. {ECO:0000269 PubMed:16107538, ECO:0000269 PubMed:16223361}.
Similarity: Belongs to the IPK1 type 2 family. {ECO:0000305}.
Tissue Specificity: Strongly expressed in leaves and cauline leaves. Weakly expressed in siliques and flowers. In flower, it is expressed in the major organs of developing flower buds. Strongly expressed in sepals, petals, in the male and female organs of immature and mature flower buds. Strongly expressed in the gynoecium and carpels which are fused to form the gynoecium. Also expressed in the transmitting tissue and ovules. {ECO:0000269 PubMed:16223361}.
KEGG pathways: Inositol phosphate metabolism
Reactome pathways: Synthesis of IPs in the nucleus; Synthesis of pyrophosphates in the cytosol
GO function: ATP binding (IEA); inositol pentakisphosphate 2-kinase activity (IDA); inositol tetrakisphosphate 2-kinase activity (IDA)
GO process: cellular phosphate ion homeostasis (IMP); defense response to bacterium (IMP); defense response to fungus (IMP); defense response to virus (IMP); myo-inositol hexakisphosphate biosynthetic process (IMP)
Domains: Inositol-pentakisphosphate 2-kinase